Compound: Toluene-4-sulfonate
KEGG compound C06677
Also called: Tosylate

## Properties
Formula: C7H8O3S
Exact mass: 172.0194
Mol weight: 172.20

## Reactions
Toluene-4-sulfonate + Oxygen + NADH + H+ <=> 4-Sulfobenzyl alcohol + NAD+ + H2O (R05281, EC 1.14.13.-)
Toluene-4-sulfonate + Oxygen + NADH + H+ <=> 4-Methylcatechol + Sulfite + NAD+ (R05294, EC 1.14.12.14, 1.14.12.-)
Toluene-4-sulfonate + Oxygen <=> 4-Cresol + Sulfate (R07663, EC 1.14.13.-)

## Pathways
Toluene degradation (map00623)
Metabolic pathways (map01100)
Microbial metabolism in diverse environments (map01120)
Degradation of aromatic compounds (map01220)

## Cross-references
CAS: 104-15-4
PubChem: 8902
ChEBI: 27849
PDB-CCD: TSU[PDBj]
J-GLOBAL: J5.025C
